Caption: Protective role of the HOG pathway against growth defects due to the impairment of complex sphingolipid biosynthesis. When complex sphingolipid biosynthesis is repressed, the HOG pathway is activated, and the growth defect is restored by transcriptional responses mediated by Msn2/4 and Sko1 [130]. Unlike the TORC2/Ypk1 pathway, the HOG pathway compensates for cellular dysfunctions secondary to defects in complex sphingolipid biosynthesis. The HOG pathway is activated through two independent branches, the Sln1 and Sho1 branches [136], and the Sln1 branch mainly functions to rescue complex sphingolipid abnormalities. Mutations that cause the activation of PKA (pde2∆, ira2∆) promote growth inhibition under impaired complex sphingolipid metabolism via three different roots: (1) the suppression of Hog1 phosphorylation, (2) the inhibition of Msn2/4 that Hog1 does not mediate, and (3) the enhancement of the growth defect that is not mediated by Hog1 and Msn2/4 [137]
Paper: Biological Importance of Complex Sphingolipids and Their Structural Diversity in Budding Yeast Saccharomyces cerevisiae. Motohiro Tani, et al. Int J Mol Sci. 2024 Nov;25(22). PMC11594620, F5
Pathway figure: Protective role of the HOG pathway against growth defects due to the impairment of complex sphingolipid biosynthesis
